ITGA2B: pathway-derived functional interactions
Reactome functional interaction network. Organism: Homo sapiens.

ITGA2B acts on [activation, same complex] GIT1, PXN.
ITGA2B acts on [catalysis, same complex] FYN.
ITGA2B acts on and is acted on by [activation, catalysis] PTPN1.
ITGA2B is acted on by [catalysis, same complex, shared input] PTK2, PTK2B, SRC.
ITGA2B is acted on by [catalysis] AKT1, PDPK1.
ITGA2B is acted on by [expression control] ETS1, FLI1, GATA2, SPI1, TAL1.
ITGA2B is functionally linked, without direction, to [activation, inhibition] ARF6.
ITGA2B is functionally linked, without direction, to [same complex, same reaction, shared input] ITGB3.
ITGA2B is functionally linked, without direction, to [same complex, shared input] ACTB, ACTBL2, ACTG1, ACTN1, ACTN2, ACTN4, APBB1IP, BCAR1, CAV1, CD47, COL10A1, COL11A1, COL11A2, COL12A1, COL13A1, COL14A1, COL15A1, COL16A1, COL17A1, COL1A1, COL1A2, COL20A1, COL27A1, COL2A1, COL3A1, COL4A1, COL4A2, COL4A3, COL4A4, COL4A5, COL4A6, COL5A1, COL5A2, COL5A3, COL6A1, COL6A2, COL6A3, COL8A1, COL8A2, COL9A1, COL9A2, COL9A3, CRK, CSK, FGA, FGB, FGG, FLNA, FLNB, FN1, GRB2, L1CAM, LAMA1, LAMA2, LAMA3, LAMA4, LAMA5, LAMB1, LAMB2, LAMB3, LAMB4, LAMC1, LAMC2, LAMC3, NTN4, RAP1A, RAP1B, SHC1, SOS1, SYK, THBS1, TLN1, VCL, VTN, VWF.
ITGA2B is functionally linked, without direction, to [same complex] ITGB1, ITGB2, ITGB4, ITGB5, ITGB6, ITGB7, ITGB8, ITGBL1.
ITGA2B is functionally linked, without direction, to [same reaction] CAPN1.
ITGA2B is functionally linked, without direction, to [shared input] LIMS1, PARVA, PARVB.